# Caput
Organism: Homo sapiens
Source: UniProt tissue, tissue

Members (4):
CRISP1, DEFB114, EDDM3A, SPAG11B